Tricarboxylic acid cycle in Psychromonas ingrahamii (strain DSM 17664 / CCUG 51855 / 37)

Class: Carbohydrate metabolism

Sub-pathway: succinate from succinyl-CoA (ligase route)
Step 1 of 1: Succinate--CoA ligase [ADP-forming] subunit beta, gene sucC (Ping_2250), UniProt A1SWX6, EC 6.2.1.5
  succinyl-CoA + ADP + phosphate => succinate + ATP + CoA [RHEA:17661]
  succinyl-CoA + GDP + phosphate => GTP + succinate + CoA [RHEA:22120]
  Cofactors: Mg(2+)
  Function: Succinyl-CoA synthetase functions in the citric acid cycle (TCA), coupling the hydrolysis of succinyl-CoA to the synthesis of either ATP or GTP and thus represents the only step of substrate-level phosphorylation in the TCA. The beta subunit provides nucleotide specificity of the enzyme and binds the substrate succinate, while the binding sites for coenzyme A and phosphate are found in the alpha subunit.
  Evidence for the pathway: by sequence model
